Organism: Homo sapiens
Location: Cytoplasm
General function: Involved in Rho guanyl-nucleotide exchange factor activity
Specific function: Acts as guanine nucleotide exchange factor (GEF) for RhoA and RhoB GTPases
Domains: RhoGEF (PF00621)

Associated metabolites
Guanosine triphosphate; Guanosine diphosphate; Guanosine monophosphate

Gene Ontology
Component: cell part; intracellular
Function: ras guanyl-nucleotide exchange factor activity; enzyme regulator activity; nucleoside-triphosphatase regulator activity; gtpase regulator activity; guanyl-nucleotide exchange factor activity; small gtpase regulator activity; rho guanyl-nucleotide exchange factor activity
Process: regulation of rho protein signal transduction; regulation of ras protein signal transduction; regulation of small gtpase mediated signal transduction; regulation of signal transduction; regulation of cell communication; signaling pathway; signaling; intracellular signaling pathway; regulation of cellular process; regulation of biological process; biological regulation

References
PMID 14702039, PMID 15489334, PMID 11230166, PMID 12221096, PMID 10873612

Protein: Rho guanine nucleotide exchange factor 3 (gene ARHGEF3, UniProt Q9NR81, HMDBP11512, locus 3p21-p13); also called Exchange factor found in platelets and leukemic and neuronal tissues, XPLN